Fructose and Mantose in an organism that the file does not name
Subsystem of OptFlux repository model iBif452, a genome-scale metabolic model of an organism that the file does not name. It holds 2 reactions and 2 genes.

1. xylose isomerase, EC 5.3.1.5
   D-Glucose_C6H12O6 <-> D-Fructose_C6H12O6  (cytosol)
   Genes: BIFADO_00684

2. hexokinase (D-fructose:ATP), EC 2.7.1.1, 2.7.1.4
   ATP_C10H16N5O13P3 + D-Fructose_C6H12O6 -> ADP_C10H15N5O10P2 + H+ + D-Fructose 6-phosphate_C6H13O9P  (cytosol)
   Genes: BIFADO_02195